Relations of Homo sapiens SHISA6 in Comparative Toxicogenomics Database, through Pathway Commons
This database curates links between chemicals and genes. Its gene-to-gene pairs are inferred by rule, often only because both genes are linked to the same chemical, so the cited papers may not show a direct effect.

SHISA6 has its expression controlled by NOG [PMID 27188386].
SHISA6 is affected by Resveratrol [PMID 23557933]; all-trans-retinoic acid [PMID 21934132]; benzo[a]pyrene [PMID 27901495]; bisphenol A [PMID 28505145, 31601247]; carbamazepine [PMID 25979313]; dorsomorphin [PMID 27188386]; fulvestrant [PMID 31601247]; lead(0) [PMID 28903495]; mercury dibromide [PMID 26272509, 27188386]; panobinostat [PMID 27188386]; phenylmercury acetate [PMID 26272509, 27188386]; triclosan [PMID 30510588]; valproic acid [PMID 28001369, 29154799].